RWJ 800088
Mus musculus, Comparative Toxicogenomics Database, MeSH C539273

Interactions in context:
- RWJ 800088 inhibits the reaction [Acetaminophen results in decreased expression of CYP2E1 protein] (PMID 38551724)
- RWJ 800088 inhibits the reaction [Acetaminophen results in increased activity of GPT protein] (PMID 38551724)

Effects on cell and tissue processes:
- RWJ 800088 inhibits the reaction [Acetaminophen results in increased apoptotic process], in Liver (PMID 38551724)
- [[RWJ 800088 affects response to paracetamol] which results in increased expression of PCNA protein] which results in increased hepatocyte proliferation, in Hepatocytes (PMID 38551724)
- [RWJ 800088 affects response to paracetamol] which results in increased hepatocyte proliferation, in Hepatocytes (PMID 38551724)
- RWJ 800088 inhibits the reaction [Acetaminophen results in increased necrotic cell death], in Liver (PMID 38551724)
- RWJ 800088 affects response to paracetamol, in Hepatocytes (PMID 38551724)
- [RWJ 800088 affects response to paracetamol] which results in increased expression of PCNA protein, in Hepatocytes (PMID 38551724)
